2-amino-1-hydroxyethylphosphonate racemase
KEGG ortholog K29288
Symbol: pbfF
EC: 5.1.2.8

[Reactions catalysed]
- (1S)-(2-Amino-1-hydroxyethyl)phosphonate <=> (1R)-(2-Amino-1-hydroxyethyl)phosphonate (R13702)

[Pathways]
- Phosphonate and phosphinate metabolism (map00440)
